Organism: Synechococcus sp. (strain WH7803)

Sub-pathway: glycine from L-serine
Step 1 of 1: Serine hydroxymethyltransferase, gene glyA (SynWH7803_0303), UniProt A5GIG4, EC 2.1.2.1
  (6R)-5,10-methylene-5,6,7,8-tetrahydrofolate + glycine + H2O = (6S)-5,6,7,8-tetrahydrofolate + L-serine [RHEA:15481]
  Cofactors: pyridoxal 5'-phosphate
  Location: Cytoplasm
  Evidence for the pathway: by sequence model

Pathway: glycine biosynthesis (amino-acid biosynthesis) in Synechococcus sp. (strain WH7803).
